neohesperidin
Rattus norvegicus, Comparative Toxicogenomics Database, MeSH C546526

Neohesperidin affects the expression of protein:
- Gfap, Il1b, Irf5, P2rx4, Tnfrsf1a (PMID 36331667)

Neohesperidin results in decreased secretion of protein:
- Ifng, Il27, Il4, Il6, Tnf (PMID 33604646)

Neohesperidin affects the phosphorylation of protein:
- Mapk1, Mapk3 (PMID 36331667)

Neohesperidin affects the expression of mRNA:
- P2rx4 (PMID 36331667)

Neohesperidin results in decreased phosphorylation of protein:
- Rela (PMID 33604646)

Interactions in context:
- neohesperidin inhibits the reaction [AGT protein results in increased expression of MAPK1 protein] (PMID 32531678)
- neohesperidin inhibits the reaction [AGT protein results in increased expression of MAPK3 protein] (PMID 32531678)
- neohesperidin inhibits the reaction [AGT protein results in increased expression of NPPB mRNA] (PMID 32531678)
- Anisomycin inhibits the reaction [neohesperidin results in decreased secretion of IFNG protein] (PMID 33604646)
- Anisomycin inhibits the reaction [neohesperidin results in increased secretion of IL27 protein] (PMID 33604646)
- Anisomycin inhibits the reaction [neohesperidin results in increased secretion of IL4 protein] (PMID 33604646)
- Anisomycin inhibits the reaction [neohesperidin results in decreased secretion of IL6 protein] (PMID 33604646)
- Anisomycin inhibits the reaction [neohesperidin results in decreased secretion of TNF protein] (PMID 33604646)

Effects on cell and tissue processes:
- neohesperidin affects behavioral response to pain, in Foot (PMID 36331667)
- neohesperidin results in increased gastric motility, in Stomach (PMID 31614129)
- neohesperidin results in increased intestinal motility, in Intestines (PMID 31614129)
- Anisomycin inhibits the reaction [neohesperidin results in increased negative regulation of JUN kinase activity], in Myocardium (PMID 33604646)
- neohesperidin results in increased negative regulation of JUN kinase activity, in Myocardium (PMID 33604646)
- Anisomycin inhibits the reaction [neohesperidin results in increased positive regulation of cytokine production involved in inflammatory response], in Serum (PMID 33604646)
- neohesperidin results in increased positive regulation of cytokine production involved in inflammatory response, in Serum (PMID 33604646)
- neohesperidin inhibits the reaction [[APP protein alternative form binds to APP protein alternative form] which results in increased positive regulation of neuron death], in Hippocampus, Neurons (PMID 25938872)
- Anisomycin inhibits the reaction [neohesperidin results in increased positive regulation of phagocytosis], in Blood, Neutrophils (PMID 33604646)
- neohesperidin results in increased positive regulation of phagocytosis, in Blood, Neutrophils (PMID 33604646)
- neohesperidin inhibits the reaction [[[APP protein alternative form binds to APP protein alternative form] which results in increased positive regulation of reactive oxygen species biosynthetic process] which results in increased abundance of Reactive Oxygen Species], in Hippocampus, Neurons (PMID 25938872)
